Relations of Homo sapiens MED13L in Comparative Toxicogenomics Database, through Pathway Commons
This database curates links between chemicals and genes. Its gene-to-gene pairs are inferred by rule, often only because both genes are linked to the same chemical, so the cited papers may not show a direct effect.

MED13L has its expression controlled by NOG [PMID 27188386].
MED13L has its state changed by AQP7 [PMID 11972053, 32406909]; AQP9 [PMID 11972053, 19341753, 32406909]; AS3MT [PMID 28537708, 32406909]; CTSL [PMID 23968587, 32406909]; GSTO1 [PMID 16930657, 32406909]; PNP [PMID 12928150, 19248796, 32406909]; SLCO1B1 [PMID 16479312, 32406909].
MED13L is affected by (-)-demecolcine [PMID 23649840]; (-)-epigallocatechin 3-gallate [PMID 22079256]; 17beta-estradiol [PMID 31614463]; 2,3,7,8-tetrachlorodibenzodioxine [PMID 29704546]; 3-methylcholanthrene [PMID 20348232]; 4,4'-sulfonyldiphenol [PMID 31601247]; CH-223191 [PMID 29704546]; FR900359 [PMID 37730182]; Selenium [PMID 19244175]; Zinc deficiency [PMID 18593933]; aflatoxin B1 [PMID 27153756]; aristolochic acid A [PMID 33212167]; arsenite(3-) [PMID 32406909]; benzo[a]pyrene [PMID 20064835]; benzo[a]pyrene diol epoxide I [PMID 19150397]; benzo[e]pyrene [PMID 30157460]; butanal [PMID 26079696]; cadmium atom [PMID 35301059]; caffeine [PMID 35688186]; carbamazepine [PMID 24752500]; copper(II) sulfate [PMID 19549813]; coumarin [PMID 35688186]; crocidolite asbestos [PMID 29523930]; cyclosporin A [PMID 25562108]; diclofenac [PMID 24752500].
MED13L is affected by dicrotophos [PMID 28302478]; dorsomorphin [PMID 27188386]; formaldehyde [PMID 20655997]; hydrogen peroxide [PMID 18951874, 20044591]; leflunomide [PMID 28988120]; methapyrilene [PMID 30157460]; methotrexate [PMID 24449571]; methyl methanesulfonate [PMID 23649840]; methylmercury chloride [PMID 28001369]; panobinostat [PMID 26272509, 27188386]; phenobarbital [PMID 19159669]; phenylmercury acetate [PMID 26272509, 27188386]; potassium chromate [PMID 22079256]; sunitinib [PMID 31533062]; temozolomide [PMID 31758290]; theophylline [PMID 18951874]; thimerosal [PMID 27188386]; trichostatin A [PMID 24935251, 26272509, 27188386]; urethane [PMID 28818685]; valproic acid [PMID 23179753, 24935251, 25979313, 26272509, 27188386, 29154799]; vorinostat [PMID 27188386]; zoledronic acid [PMID 20977926].
MED13L is in a complex with AHR; G3BP1.